Organism: Streptococcus gordonii (strain Challis / ATCC 35105 / BCRC 15272 / CH1 / DL1 / V288)

Member: S-adenosylmethionine:tRNA ribosyltransferase-isomerase, gene queA (SGO_1587), UniProt A8AYK5, EC 2.4.99.17
  7-aminomethyl-7-carbaguanosine(34) in tRNA + S-adenosyl-L-methionine = epoxyqueuosine(34) in tRNA + adenine + L-methionine + 2 H(+) [RHEA:32155]
  Location: Cytoplasm
Member: Queuine tRNA-ribosyltransferase, gene tgt (SGO_0152), UniProt A8AUL3, EC 2.4.2.29
  7-aminomethyl-7-carbaguanine + guanosine(34) in tRNA = 7-aminomethyl-7-carbaguanosine(34) in tRNA + guanine [RHEA:24104]
  Cofactors: Zn(2+)
  Evidence for the pathway: by sequence model

Pathway: tRNA-queuosine biosynthesis (trna modification) in Streptococcus gordonii (strain Challis / ATCC 35105 / BCRC 15272 / CH1 / DL1 / V288).
